Reaction: trans-3-Hexenoyl-CoA + NADP(+) = trans-2,trans-4-Hexadienoyl-CoA + NADPH
Not balanced or not checked.
Compounds:
- trans-3-Hexenoyl-CoA (MNXM1364161; sabiorkM:21213), C27H44N7O17P3S, charge 0, SMILES CC/C=C/CC(=O)SCCN=C(O)CCN=C(O)C(O)C(C)(C)COP(=O)(O)OP(=O)(O)OC[C@H]1O[C@@H](N2C=NC3=C(N)N=CN=C32)[C@H](O)[C@@H]1OP(=O)(O)O
- NADP(+) (MNXM5; chebi:58349), C21H25N7O17P3, charge -3, SMILES NC(=O)C1=CC=C[N+]([C@@H]2O[C@H](COP(=O)([O-])OP(=O)([O-])OC[C@H]3O[C@@H](N4C=NC5=C4N=CN=C5N)[C@H](OP(=O)([O-])[O-])[C@@H]3O)[C@@H](O)[C@H]2O)=C1
- trans-2,trans-4-Hexadienoyl-CoA (MNXM169268; sabiorkM:21211)
- NADPH (MNXM738702; chebi:57783), C21H26N7O17P3, charge -4, SMILES NC(=O)C1=CN([C@@H]2O[C@H](COP(=O)([O-])OP(=O)([O-])OC[C@H]3O[C@@H](N4C=NC5=C4N=CN=C5N)[C@H](OP(=O)([O-])[O-])[C@@H]3O)[C@@H](O)[C@H]2O)C=CC1

The same reaction in each source database:
- SABIO-RK: H+ + NADPH + trans-2,trans-4-Hexadienoyl-CoA = NADP+ + trans-3-Hexenoyl-CoA

Names: 2,4-dienoyl-CoA reductase [(3E)-enoyl-CoA-producing]; 2,4-dienoyl-CoA reductase [(2E)-enoyl-CoA-producing]
EC numbers: 1.3.1.124 (2,4-dienoyl-CoA reductase [(3E)-enoyl-CoA-producing]); 1.3.1.34 (2,4-dienoyl-CoA reductase [(2E)-enoyl-CoA-producing])
Source identifiers: SABIO-RK 7148
MetaNetX MNXR133227
